Pathway figure: Pathway map for individual molecular subspecies of sphingolipids beginning from production of the sphingoid base backbone through subsequent metabolic steps, emphasizing key branchpoints (nodes)
Paper: The bioactive sphingolipid playbook. A primer for the uninitiated as well as sphingolipidologists. Yusuf A. Hannun, et al. J Lipid Res. 2025 Jun;66(6). PMC12255454, F8
Candidate Homo sapiens genes, from OCR of the figure and alias matching: NODAL, FIG4, CERS3, CERS2, CER1, ACY1

Caption: A pathway map for individual molecular subspecies of sphingolipids beginning from production of the sphingoid base backbone through subsequent metabolic steps, emphasizing key branchpoints (nodes). As in Figure 6, this diagram depicts sphingolipid metabolism but tracks the fate of every metabolite through each step and branchpoint. It begins in the lower left with condensation of serine and palmitoyl-CoA (noting the possibility of alternative precursors alanine, glycine and other fatty acyl-CoAs) to form 3-ketosphinganine (3KSa) (analogous processes shown for the keto intermediates of 1-deoxy- and 1-deoxymethyl-sphingoid bases, and analogous branches could be drawn for additional chain length sphingoid bases from other fatty acyl-CoAs). The 3-keto-intermediates can undergo reduction (for example, 3KSa to sphinganine, Sa) or N-acylation by ceramide synthases (CerS), which define a key branchpoint (see beige insert for the CerS nodes) that results in multiple chain-length 3-keto-dihydroceramides, 3-ketoDhCer (and 3-keto-1-deoxy-DhCer, etc.) depending on the substrate selectivities of the CerS and availability of the precursor fatty acyl-CoA's. For this figure, the CerS nodes depict the major fatty acyls of most mammalian tissues (16–26 carbon atoms) which are utilized by CerS1-6 (the gray arcs in the insert). Sa (and 1-deoxySa, etc.) are likewise N-acylated to DhCer (1-deoxy-DhCer, etc.) or phosphorylated to sphinganine 1-phosphate (Sa1P) (and possibly cleaved to hexadecanal) or N-methylated once or multiple times (N-Me-Sa: N-Mono-, Di-, and Tri-Methyl-Sa). DhCer can be metabolized to more complex sphingolipids (see insert for Headgroup nodes) or desaturated to Cer and also undergo headgroup addition; or Cer can be hydrolyzed to sphingosine (So), phosphorylated to S1P (and possibly cleaved to hexadecenal) or N-methylated (N-Me-So: N-Mono-, Di-, and Tri-Methyl-So). The initial headgroup options for (Dh)Cer are (see Headgroup nodes): Cer 1-phosphate (C1P), sphingomyelin (SM), Cer phosphoethanolamine (not shown), glucosylCer (GlcCer) and galactosylCer (GalCer); both GlcCer and GalCer can be further metabolized to more complex glycosphingolipids as shown by a few examples in this diagram (eg, lactosylCer: LacCer, and gangliosides GM3, GM2 and GM1 from GlcCer and a sulfatide, Gal-sulfatide) (for more downstream metabolites see Fig. 5). Note that the nodes for N-acyl-1-deoxy- sphingolipids do not display headgroup steps because they lack the 1-hydroxyl-group. When this scheme is used to depict lipidomics data (these data are from reference (210)), fold differences can be visualized for each analyzed compound using a heatmap with a color scale that represents the fold change. This particular data set compares the relative change in sphingolipids in MCF7 breast cancer cells treated with 10 μM Fenretinide (a desaturase inhibitor) for 24 h versus the control cells minus the drug. More information can be found in references (209, 210)
